MNXR200678: reaction in the MetaNetX namespace

Reaction: a [PP2A inhibitor]-(L-serine/L-threonine) (MNXM1563031) + ATP (MNXM3) = a [PP2A inhibitor] (L-serine/L-threonine) phosphate (MNXM1563032) + H(+) (MNXM1) + ADP (MNXM40333)
Mass and charge balanced.
Compounds:
- a [PP2A inhibitor]-(L-serine/L-threonine) (MNXM1563031; metacycM:PP2A-Inhibitor-L-Ser-Thr), C3H4NO2*3, charge 0, SMILES [*]N[C@H](C([*])=O)C([*])O
- ATP (MNXM3; chebi:30616), C10H12N5O13P3, charge -4, SMILES NC1=NC=NC2=C1N=CN2[C@@H]1O[C@H](COP(=O)([O-])OP(=O)([O-])OP(=O)([O-])[O-])[C@@H](O)[C@H]1O
- a [PP2A inhibitor] (L-serine/L-threonine) phosphate (MNXM1563032; metacycM:PP2A-Inhibitor-L-Ser-Thr-P), C3H3NO5P*3, charge -2, SMILES [*]N[C@H](C([*])=O)C([*])OP(=O)([O-])[O-]
- H(+) (MNXM1; mnx:PROTON), H, charge 1, SMILES [H+]
- ADP (MNXM40333; chebi:456216), C10H12N5O10P2, charge -3, SMILES NC1=NC=NC2=C1N=CN2[C@@H]1O[C@H](COP(=O)([O-])OP(=O)([O-])[O-])[C@@H](O)[C@H]1O
EC numbers: 2.7.11.e

The same reaction in each source database:
- MetaCyc RXN66-685: a [PP2A inhibitor]-(L-serine/L-threonine) + ATP => a [PP2A inhibitor] (L-serine/L-threonine) phosphate + ADP + H+
